Benzophenones
Rattus norvegicus, Comparative Toxicogenomics Database, MeSH D001577

Benzophenones results in increased activity of protein:
- Esr1 (PMID 12504345)
